Regulon: GalR regulon
Organism: Fervidobacterium nodosum Rt17-B1
Source: RegPrecise 3
Regulator type: Transcription factor
Regulation mode: repressor
Size: 8 genes in 2 operons
Method: comparative genomics reconstruction; positions are relative to the first gene's start codon
Biological process: Galactosides utilization
Effector: Galactose
Regulator family: LacI
Regulator locus tag: Fnod_0418
Regulog: GalR - Thermotogales

Regulated operons:
- lacA-galR-galA-galT-galK. Site: CCGGTAACGTTACCAA at -43 (score 5). Genes: lacA (Fnod_0419): Beta-galactosidase (EC 3.2.1.23), LacA family; galR (Fnod_0418): Predicted regulator of galactoside utilization, LacI family; galA (Fnod_0417): Alpha-galactosidase (EC 3.2.1.22); galT (Fnod_0416): Galactose-1-phosphate uridylyltransferase (EC 2.7.7.10); galK (Fnod_0415): Galactokinase (EC 2.7.1.6).
- galX-galY-galZ. Site: TCGGTTACGTTACCGG at -69 (score 4.7). Genes: galX (Fnod_0626): Predicted galactoside ABC transporter type II, sugar-binding protein; galY (Fnod_0627): Predicted galactoside ABC transporter type II, permease protein 1; galZ (Fnod_0628): Predicted galactoside ABC transporter type II, permease protein 2.
